Organism: Streptococcus pneumoniae serotype 2 (strain D39 / NCTC 7466)

Sub-pathway: (S)-lactate from pyruvate
Step 1 of 1: L-lactate dehydrogenase, gene ldh (SPD_1078), UniProt Q04K99, EC 1.1.1.27
  (S)-lactate + NAD(+) = pyruvate + NADH + H(+) [RHEA:23444]
  Regulation: Allosterically activated by fructose 1,6-bisphosphate (FBP).
  Location: Cytoplasm
  Function: Catalyzes the conversion of lactate to pyruvate (By similarity). Plays a role in redox balance maintenance (PubMed:25245810). May play a role in enhancing virulence in mice (PubMed:25245810). May be considered a potential virulence factor (PubMed:25245810).
  Evidence for the pathway: by sequence model

Pathway: pyruvate fermentation to lactate (fermentation) in Streptococcus pneumoniae serotype 2 (strain D39 / NCTC 7466).
